# autophagy-related protein 39
KEGG ortholog K28119
Symbol: ATG39

Functional classification
  KEGG Orthology (KO) > Brite Hierarchies > Protein families: genetic information processing > Membrane trafficking
  Membrane trafficking > Autophagy > ER-phagy > ER-phagy recepters

Genes in model organisms
  Saccharomyces cerevisiae (budding yeast): ATG39

References
  Mochida K et al. Receptor-mediated selective autophagy degrades the endoplasmic reticulum and the nucleus. Nature 522:359-62 (2015) PMID:26040717
